MNXR100407: Glycerol-3-phosphate acyltransferase (C18:2)

Reaction: Lysophosphatidic acid (homo sapiens, C18:2) + CoA = sn-glycerol 3-phosphate + (9Z,12Z)-octadecadienoyl-CoA
Not balanced or not checked.

The same reaction in each source database:
- BiGG GPAM_hs_18_4 (Glycerol-3-phosphate acyltransferase (C18:2)): Coenzyme A + Lysophosphatidic acid (homo sapiens, C18:2) = Glycerol 3-phosphate + Linoleic coenzyme A
